Pathway: protein ubiquitination
Organism: Lagothrix lagotricha (Brown woolly monkey) (Humboldt's woolly monkey)

Class: Protein modification

Member: Tripartite motif-containing protein 5, gene TRIM5, UniProt Q5D7H7, EC 2.3.2.27
  S-ubiquitinyl-[E2 ubiquitin-conjugating enzyme]-L-cysteine + [acceptor protein]-L-lysine = [E2 ubiquitin-conjugating enzyme]-L-cysteine + N(6)-ubiquitinyl-[acceptor protein]-L-lysine.
  Location: Cytoplasm. Nucleus
  Function: Capsid-specific restriction factor that prevents infection from non-host-adapted retroviruses. Blocks viral replication early in the life cycle, after viral entry but before reverse transcription. In addition to acting as a capsid-specific restriction factor, also acts as a pattern recognition receptor that activates innate immune signaling in response to the retroviral capsid lattice. Binding to the viral capsid triggers its E3 ubiquitin ligase activity, and in concert with the heterodimeric ubiquitin conjugating enzyme complex UBE2V1-UBE2N (also known as UBC13-UEV1A complex) generates 'Lys-63'-linked polyubiquitin chains, which in turn are catalysts in the autophosphorylation of the MAP3K7/TAK1 complex (includes TAK1, TAB2, and TAB3). Activation of the MAP3K7/TAK1 complex by autophosphorylation results in the induction and expression of NF-kappa-B and MAPK-responsive inflammatory genes, thereby leading to an innate immune response in the infected cell. Plays a role in regulating autophagy through activation of autophagy regulator BECN1 by causing its dissociation from its inhibitors BCL2 and TAB2.
